Organism: Shigella flexneri serotype 5b (strain 8401)

Sub-pathway: spermidine from putrescine
Step 1 of 1: Polyamine aminopropyltransferase, gene speE (SFV_0112), UniProt Q0T879, EC 2.5.1.16
  S-adenosyl 3-(methylsulfanyl)propylamine + putrescine = S-methyl-5'-thioadenosine + spermidine + H(+) [RHEA:12721]
  Location: Cytoplasm
  Function: Catalyzes the irreversible transfer of a propylamine group from the amino donor S-adenosylmethioninamine (decarboxy-AdoMet) to putrescine (1,4-diaminobutane) to yield spermidine.
  Evidence for the pathway: by sequence model

Pathway: spermidine biosynthesis (amine and polyamine biosynthesis) in Shigella flexneri serotype 5b (strain 8401).
